# Aldehyde
KEGG compound C00071
Also called: RCHO

Properties:
- Formula: CHOR

Reactions:
- Aldehyde + NAD+ + H2O <=> Carboxylate + NADH + H+ (R00538, EC 1.2.1.3, 1.2.1.5)
- Aldehyde + Acceptor + H2O <=> Carboxylate + Reduced acceptor (R00544, EC 1.2.99.6, 1.2.99.7)
- Primary alcohol + NAD+ <=> Aldehyde + NADH + H+ (R00623, EC 1.1.1.1, 1.1.1.71)
- Primary alcohol + NADP+ <=> Aldehyde + NADPH + H+ (R00625, EC 1.1.1.2, 1.1.1.71)
- Aldehyde + NAD+ + H2O <=> Fatty acid + NADH + H+ (R00631, EC 1.2.1.3, 1.2.1.5)
- Aldehyde + NADP+ + H2O <=> Carboxylate + NADPH + H+ (R00634, EC 1.2.1.4, 1.2.1.5)
- Aldehyde + Oxygen + H2O <=> Carboxylate + Hydrogen peroxide (R00635, EC 1.2.3.1)
- 2-Oxo acid <=> Aldehyde + CO2 (R00636, EC 4.1.1.1)
- Primary alcohol + Oxygen <=> Aldehyde + Hydrogen peroxide (R00637, EC 1.1.3.13)
- Aldehyde + Acceptor + H2O <=> Fatty acid + Reduced acceptor (R00638, EC 1.2.99.6, 1.2.99.7)
- Primary alcohol + Acceptor <=> Aldehyde + Reduced acceptor (R00639, EC 1.1.99.20)
- Cyanohydrin <=> Cyanide ion + Aldehyde (R01409, EC 4.1.2.10, 4.1.2.11)
- RCH2NH2 + H2O + Oxygen <=> Aldehyde + Ammonia + Hydrogen peroxide (R01853, EC 1.4.3.21)
- RCH2NH2 + H2O + Acceptor <=> Aldehyde + Ammonia + Reduced acceptor (R01854)
- 1-(1-Alkenyl)-sn-glycero-3-phosphocholine + H2O <=> Aldehyde + sn-Glycero-3-phosphocholine (R02745, EC 3.3.2.2)
- 1-(1-Alkenyl)-sn-glycero-3-phosphoethanolamine + H2O <=> Aldehyde + sn-Glycero-3-phosphoethanolamine (R03415, EC 3.3.2.2)
- Aldehyde + H2O + 2 Oxidized ferredoxin <=> Carboxylate + 2 Reduced ferredoxin + 2 H+ (R07158, EC 1.2.7.5)
- Alkanesulfonate + Reduced FMN + Oxygen <=> Aldehyde + FMN + Sulfite + H2O (R07210, EC 1.14.14.5)
- Alcohol + NAD+ <=> Aldehyde + NADH + H+ (R07326, EC 1.1.1.71)
- Alcohol + NADP+ <=> Aldehyde + NADPH + H+ (R07328, EC 1.1.1.2, 1.1.1.71)
- 1-Hydroxyalkyl-sn-glycerol <=> Aldehyde + Glycerol (R08372)
- (S)-Hydroxynitrile <=> Cyanide ion + Aldehyde (R09359, EC 4.1.2.47)
- Primary alcohol + 2 Oxidized azurin <=> Aldehyde + 2 Reduced azurin + 2 H+ (R09480, EC 1.1.9.1)
- Nitroalkane + H2O + Oxygen <=> Aldehyde + Nitrite + Hydrogen peroxide (R10388, EC 1.7.3.1)
- Primary alcohol + 2 Ferricytochrome cL <=> Aldehyde + 2 Ferrocytochrome cL + 2 H+ (R10713, EC 1.1.2.7)
- Aldehyde + Quinone + H2O <=> Carboxylate + Hydroquinone (R10911, EC 1.2.5.2)
- Aldehyde + Quinone + H2O <=> Fatty acid + Hydroquinone (R10912, EC 1.2.5.2)
- RCH2NHR' + H2O + Oxygen <=> Aldehyde + R'NH2 + Hydrogen peroxide (R11354, EC 1.4.3.4)
- Alkyl sulfate + 2-Oxoglutarate + Oxygen <=> Aldehyde + Succinate + CO2 + Sulfate (R12778, EC 1.14.11.77)
- N-(1-Deoxy-D-fructos-1-yl)amine + Oxygen + H2O <=> (1-Deoxy-D-fructos-1-yl)amine + Aldehyde + Hydrogen peroxide (R13027, EC 1.5.3.26)
- Alkanesulfonate + H2O + 2 Oxidized ferredoxin <=> Aldehyde + Sulfite + 2 Reduced ferredoxin (R13385, EC 1.97.1.13)
- Aldehyde + H2O + Oxidized ferredoxin <=> Carboxylate + 2 Reduced ferredoxin + H+ (R13386, EC 1.97.1.13)

Pathways:
- Fatty acid degradation (map00071)

Comment:
- Generic compound in reaction hierarchy

Cross-references:
- PubChem: 3371
